DNAJA1: pathway-derived functional interactions
Reactome functional interaction network. Organism: Homo sapiens.

DNAJA1 acts on [activation] AR.
DNAJA1 acts on and is acted on by [activation, catalysis, same complex, shared input] HSPA1B, HSPA8.
DNAJA1 acts on and is acted on by [catalysis, shared input] DNAJA2, DNAJA4.
DNAJA1 is acted on by [expression control, shared input] HSF1.
DNAJA1 is functionally linked, without direction, to [shared input] HSP90AA1, HSP90AB1, STIP1.